Subunit: APLP1
Organism: Homo sapiens

Complexes listed under this subunit:
- APLP1 x2 [PDB; PDB:4rd9, PDB:3q7l, PDB:4rda, PDB:3pmr, PDB:3qmk, PDB:3q7g]